Traf2 (MGI:MGI:101835)
GO-CAM causal activity model. Organism: Mus musculus.

Annotated activities:
- Traf2 acts causally upstream of or within protein catabolic process [PMID 12958312]
- Traf2 acts causally upstream of or within regulation of JNK cascade [PMID 12958312]
- Traf2 acts causally upstream of or within signal transduction [PMID 12958312]
- Traf2 acts causally upstream of or within cellular response to nitric oxide (occurs in fibroblast) [PMID 18007661]
- Traf2 acts causally upstream of or within programmed necrotic cell death (occurs in fibroblast) [PMID 18007661]
- Traf2 acts causally upstream of or within regulation of immunoglobulin production [PMID 12958312]
Other statements:
- Traf2 (located in cytosol (part of fibroblast)) [PMID 18007661]
- Traf2 (located in cytosol) [PMID 18952128]
- Traf2 (located in membrane raft (part of fibroblast)) [PMID 18007661]
- Traf2 (located in vesicle membrane) [PMID 18952128]